Organism: Homo sapiens
Source: PhosphoSitePlus regulatory sites

Modified sites with a known effect (3):
- Y1173 phosphorylation: QDTSKFWyKADISRE | domain SH2 | function: molecular association, regulation | process: cell motility, altered; cell growth, altered | protein binding: P130Cas (induced); KHDRBS1 (induced); FAK (induced) | note: contributes to tumorigenesis and metastasis | PMID 19732724
- Y1206 phosphorylation: SHSFRGAyGLAMKVA | domain SH2 | function: molecular association, regulation | process: cell motility, altered; cell growth, altered | protein binding: P130Cas (induced); KHDRBS1 (induced); FAK (induced) | note: contributes to tumorigenesis and metastasis | PMID 19732724
- Y1256 phosphorylation: KGCSNEPyFGSLTAL | domain SH2 | function: molecular association, regulation | process: cell motility, altered; cell growth, altered | protein binding: P130Cas (induced); KHDRBS1 (induced); FAK (induced) | note: contributes to tumorigenesis and metastasis | PMID 19732724

Protein: TNS3 (tensin 3)
Protein type: Adaptor/scaffold; Motility/polarity/chemotaxis
UniProt: Q68CZ2
